A drug

[Properties]
Formula: SO4. Ca
Exact mass: 135.9143
Mol weight: 136.14

[Efficacy]
Pharmaceutic aid (tablet and capsule diluent)

The drug described above: Calcium sulfate (NF)
KEGG drug D09201

[Comment]
Same as: C13194

[Cross-references]
CAS: 7778-18-9
PubChem: 96025881
LigandBox: D09201
NIKKAJI: J98.757C
